Reaction: NH4(+) + 2-Oxo acid + H2O2 = O2 + alpha-Amino acid + H2O
Not balanced or not checked.
Compounds:
- NH4(+) (MNXM729302; chebi:28938), H4N, charge 1, SMILES [H][N+]([H])([H])[H]
- 2-Oxo acid (MNXM730326; seedM:cpd11625), C2O3*, charge -1, SMILES [*]C(=O)C(=O)[O-]
- H2O2 (MNXM732620; chebi:16240), H2O2, charge 0, SMILES [H]OO[H]
- O2 (MNXM735438; chebi:15379), O2, charge 0, SMILES O=O
- alpha-Amino acid (MNXM735847; seedM:cpd03077), C2H4NO2*, charge 0, SMILES [*]C([NH3+])C(=O)[O-]
- H2O (WATER; mnx:WATER), H2O, charge 0, SMILES [H]O[H]

The same reaction in each source database:
- ModelSEED: H2O + O2 + alpha-Amino acid = NH3 + H2O2 + 2-Oxo acid

Names: R06124; D-aspartate oxidase; L-glutamate oxidase; L-amino-acid oxidase; D-amino-acid oxidase; D-glutamate oxidase
EC numbers: 1.4.3.1 (D-aspartate oxidase); 1.4.3.11 (L-glutamate oxidase); 1.4.3.2 (L-amino-acid oxidase); 1.4.3.3 (D-amino-acid oxidase); 1.4.3.7 (D-glutamate oxidase)
Source identifiers: ModelSEED rxn07053
MetaNetX MNXR149435
